Organism: Homo sapiens
Specific function: Binds to the C-terminal PTS1-type tripeptide peroxisomal targeting signal (SKL-type) and plays an essential role in peroxisomal protein import.
Domains: TPR_8 (PF13181)

## Associated metabolites
Tripeptide

## Pathways
Peroxisome (map04146)

## Gene Ontology
Biological process: protein targeting to peroxisome; protein import into peroxisome matrix, translocation; protein import into peroxisome matrix, docking; protein import into peroxisome matrix; pexophagy; protein import into peroxisome membrane; protein ubiquitination; protein localization; negative regulation of protein complex assembly; protein tetramerization
Cellular component: cytoplasm; peroxisomal membrane; peroxisomal matrix; Golgi apparatus; cytosol; protein-containing complex; membrane; peroxisome
Molecular function: protein N-terminus binding; protein sequestering activity; peroxisome membrane targeting sequence binding; peroxisome matrix targeting signal-1 binding; peroxisome targeting sequence binding; enzyme binding; small GTPase binding; protein C-terminus binding

## References
PMID 14702039, PMID 15489334, PMID 16541075, PMID 17157249, PMID 23186163, PMID 24275569, PMID 7719337, PMID 7790377, PMID 7706321, PMID 10562279, PMID 11438541, PMID 21980954, PMID 26220973, PMID 17428317, PMID 19197237, PMID 10462504

Protein: Peroxisomal targeting signal 1 receptor (gene PEX5, UniProt P50542, HMDBP14577); also called PTS1 receptor, PTS1R, PTS1-BP, Peroxin-5, Peroxisomal C-terminal targeting signal import receptor, Peroxisome receptor 1